Organism: Homo sapiens
Source: miRTarBase
Content: experimentally tested microRNA to target interactions; genes are those of the organism named

Weak evidence from HITS-CLIP, PMID 19536157 (2):
SPTSSA, RAD18

Weak evidence from HITS-CLIP, PMID 21572407 (1):
- APOL4 (apolipoprotein L4)

Weak evidence from HITS-CLIP, PMID 23313552 (5):
- RIMOC1 (RAB7A interacting MON1-CCZ1 complex subunit 1)
- LONRF3 (LON peptidase N-terminal domain and ring finger 3)
- CAMSAP1 (calmodulin regulated spectrin associated protein 1)
- EPDR1 (ependymin related 1)
- DYNC1I2 (dynein cytoplasmic 1 intermediate chain 2)

Weak evidence from HITS-CLIP, PMID 23824327 (9):
ARID1A, CHRDL1, FZD9, GDNF, IFTAP, JAZF1, SIX4, SLC33A1, UGT2B28

Weak evidence from HITS-CLIP, PMID 27418678 (2):
GNPTAB NSL1

Weak evidence from PAR-CLIP, PMID 21572407 (13):
EGLN1, EPHA4, FCHO2, KIAA1143, KLHL15, PBRM1, PHAF1, RAB33B, RBBP6, SLC35A5, SRP9, TMEM97, VGLL2

Weak evidence from PAR-CLIP, PMID 22012620 (9):
PYGO1, SGO1, ZNF675, SMARCAD1, SYT4, TMX3, SGTB, POF1B, CLOCK

Weak evidence from PAR-CLIP, PMID 22100165 (2):
DTWD2 GSTCD

Weak evidence from PAR-CLIP, PMID 23446348 (6):
- BCAT1 (branched chain amino acid transaminase 1)
- EIF1AX (eukaryotic translation initiation factor 1A X-linked)
- PMAIP1 (phorbol-12-myristate-13-acetate-induced protein 1)
- PPIG (peptidylprolyl isomerase G)
- TLE3 (TLE family member 3, transcriptional corepressor)
- ZBTB18 (zinc finger and BTB domain containing 18)

Weak evidence from PAR-CLIP, PMID 23592263 (3):
- SRSF1 (serine and arginine rich splicing factor 1)
- SRSF3 (serine and arginine rich splicing factor 3)
- TMEM245 (transmembrane protein 245)

Weak evidence from PAR-CLIP, PMID 24398324 (2):
- ABI2 (abl interactor 2)
- PDE12 (phosphodiesterase 12)

Weak evidence from PAR-CLIP, PMID 26701625 (1):
SHOX2

Weak evidence from PAR-CLIP, PMID 27292025 (1):
- ARL6IP1 (ARL6 interacting reticulophagy regulator 1)

microRNA: hsa-miR-5583-5p
